D-lactate-induced NET formation is sustained through metabolic reprogramming of bPMN
The D-lactate enigma: exploring the inflammatory influence of D-lactate in cattle. Rafael Agustín Burgos, et al. Front Vet Sci. 2024;11(NA). PMC11688252, F3

D-lactate-induced NET formation is sustained through metabolic reprogramming of bPMN. Bovine polymorphonuclear neutrophils (bPMN) incorporate D-lactate through MCT-1, which induces the activation of the PI3K/Akt signaling pathway and the subsequent stabilization of HIF-1α. Additionally, D-lactate triggers the activation of PAD4, which catalyzes the transformation of arginine residues to citrulline in histones, leading to chromatin decondensation. HIF-1 activation is primarily responsible for the metabolic reprogramming necessary to energetically sustain NET release, through the overexpression of enzymes associated with glycolysis, gluconeogenesis and glycogen metabolism. D-lactate also increases the production of mtROS, mainly through mitochondrial complex I, a molecular mechanism necessary to induce the stabilization of HIF-1α and, consequently, the greater transcriptional activity of HIF-1. Furthermore, D-lactate promotes bPMN adhesion to endothelial cells through a mechanism involving the increased expression of CD11b and shedding of L-selectin. MCT1, monocarboxylate transporter 1; PI3K, phosphatidylinositol 3-kinase; Akt, protein kinase B; HIF-1α and HIF-1β, hypoxia inducible factor 1 alpha and beta subunits, respectively; mtROS, mitochondrial reactive oxygen species; PAD4, peptidyl arginine deiminase 4; Cit, citrulline; ICAM, intercellular adhesion molecule; NET, neutrophil extracellular traps. Figure created with BioRender

Automatic matches of the figure's words to Homo sapiens gene names (unchecked): ICAM1, ICAM2, ICAM3, ICAM4, ICAM5, ITGAM, CMA1, SLC16A1, MCAT, MCTS1, PADI4, ELK3, EPHB1, SLC6A2, PIK3CA, PIK3CB, PIK3CD, PIK3CG, PIK3R3, PIK3R4, PIK3R5, PIK3R6, PIK3R1, PIK3R2, H1-0, H1-1, H1-2, H1-3, H1-4, H1-5, H1-6, H1-7, H1-8, H1-10, H2AB1, H2AJ, H2AZ2, H2AX, MACROH2A1, MACROH2A2, H2AZ1, H2AC1, H2AC6, H2AC7, H2AC12, H2AC14, H2AC21, H2AC20, H2AC25, H2BC1, H2BC3, H2BC5, H2BC9, H2BC11, H2BC12, H2BC13, H2BC14, H2BC15, H2BC17, H2BC18, H2BC19P, H2BC20P, H2BC21, H2BC26, H2BC12L, H2BW2, H2BW1, H3-4, H3-5, H4C7, AKT1, AKT2, AKT3, HIF1A, ARNT
